# CTBP1
Type: protein
Organism: Homo sapiens
Identifier: Q13363
Protein name: C-terminal-binding protein 1

Targets:
CTBP1 up-regulates BHLHE41 by binding. PMID 16287852
CTBP1 up-regulates the activity of ZEB2 by binding. PMID 16061479
CTBP1 represses the expression of BRCA1 by transcriptional regulation. PMID 21681822, PMID 23303449
CTBP1 represses the expression of CDH1 by transcriptional regulation. PMID 21681822
CTBP1 represses the expression of CDKN2A by transcriptional regulation (indirect). PMID 23303449
CTBP1 represses the expression of CLDN7 by transcriptional regulation. PMID 19277896
CTBP1 represses the expression of UBE2D3 by transcriptional regulation (indirect). PMID 21044962
CTBP1 represses the expression of VDR by transcriptional regulation (indirect). PMID 18485278